RHEA:45724: cinnamyl-alcohol dehydrogenase

Enzyme classification: EC 1.1.1.195, cinnamyl-alcohol dehydrogenase
Equation: (E)-4-coumaroyl alcohol + NADP(+) = (E)-4-coumaraldehyde + NADPH + H(+)
Participants:
- (E)-4-coumaroyl alcohol [trans-p-coumaryl alcohol]: CHEBI:64555; formula C9H10O2, charge 0; SMILES OC/C=C/c1ccc(O)cc1
- NADP(+) [NADP(3−)]: CHEBI:58349; formula C21H25N7O17P3, charge -3; SMILES NC(=O)c1ccc[n+]([C@@H]2O[C@H](COP(=O)([O-])OP(=O)([O-])OC[C@H]3O[C@@H](n4cnc5c(N)ncnc54)[C@H](OP(=O)([O-])[O-])[C@@H]3O)[C@@H](O)[C@H]2O)c1
- (E)-4-coumaraldehyde [4-hydroxycinnamaldehyde]: CHEBI:28353; formula C9H8O2, charge 0; SMILES O=C/C=C/c1ccc(O)cc1
- NADPH [NADPH(4−)]: CHEBI:57783; formula C21H26N7O17P3, charge -4; SMILES NC(=O)C1=CN([C@@H]2O[C@H](COP(=O)([O-])OP(=O)([O-])OC[C@H]3O[C@@H](n4cnc5c(N)ncnc54)[C@H](OP(=O)([O-])[O-])[C@@H]3O)[C@@H](O)[C@H]2O)C=CC1
- H(+) [hydron]: CHEBI:15378; formula H, charge 1; SMILES [H+]
Reaction SMILES (left to right): OC/C=C/C1=CC=C(O)C=C1.NC(=O)C1=CC=C[N+]([C@@H]2O[C@H](COP(=O)([O-])OP(=O)([O-])OC[C@H]3O[C@@H](N4C=NC5=C4N=CN=C5N)[C@H](OP(=O)([O-])[O-])[C@@H]3O)[C@@H](O)[C@H]2O)=C1>>[H]C(=O)/C=C/C1=CC=C(O)C=C1.NC(=O)C1=CN([C@@H]2O[C@H](COP(=O)([O-])OP(=O)([O-])OC[C@H]3O[C@@H](N4C=NC5=C4N=CN=C5N)[C@H](OP(=O)([O-])[O-])[C@@H]3O)[C@@H](O)[C@H]2O)C=CC1.[H+]
Status: approved, chemically balanced.
Gene Ontology function: GO:0045551 cinnamyl-alcohol dehydrogenase activity
Cross-references: MetaCyc RXN-1102; KEGG R07437
Specific form of: a primary alcohol + NADP(+) = an aldehyde + NADPH + H(+) (RHEA:15937)

Enzymes curated in Swiss-Prot (39 proteins, 19 organisms):
- Arabidopsis thaliana (Mouse-ear cress): CAD5, Cinnamyl alcohol dehydrogenase 5 (O49482; physiological direction right-to-left; experimental; PMID:14745009); CAD6, Probable cinnamyl alcohol dehydrogenase 6 (O65621; physiological direction right-to-left; by similarity); CAD4, Cinnamyl alcohol dehydrogenase 4 (P48523; physiological direction right-to-left; experimental; PMID:14745009); CAD1, Probable cinnamyl alcohol dehydrogenase 1 (Q9CAI3; physiological direction right-to-left; by similarity); CAD3, Cinnamyl alcohol dehydrogenase 3 (Q9SJ10; physiological direction right-to-left; experimental; PMID:14745009); CAD2, Cinnamyl alcohol dehydrogenase 2 (Q9SJ25; physiological direction right-to-left; experimental; PMID:14745009)
- Medicago truncatula (Barrel medic) (Medicago tribuloides): CAD1, Cinnamyl alcohol dehydrogenase 1 (A0A072VPZ8; physiological direction right-to-left; experimental; PMID:25217505)
- Ocimum basilicum (Sweet basil): CAD1, Cinnamyl alcohol dehydrogenase 1 (Q2KNL5; physiological direction right-to-left; experimental; PMID:16150417)
- Oryza sativa subsp. japonica (Rice): CAD5, Probable cinnamyl alcohol dehydrogenase 5 (Q0J6T3; physiological direction right-to-left; by similarity); CAD7, Cinnamyl alcohol dehydrogenase 7 (Q0JA75; physiological direction right-to-left; experimental; PMID:19116760); CAD9, Probable cinnamyl alcohol dehydrogenase 9 (Q10PS6; physiological direction right-to-left; by similarity); CAD4, Putative cinnamyl alcohol dehydrogenase 4 (Q2R114; physiological direction right-to-left; by similarity); CAD3, Probable cinnamyl alcohol dehydrogenase 3 (Q337Y2; physiological direction right-to-left; by similarity); CAD8D, Probable cinnamyl alcohol dehydrogenase 8D (Q6ERW5; physiological direction right-to-left; by similarity); CAD8C, Probable cinnamyl alcohol dehydrogenase 8C (Q6ERW7; physiological direction right-to-left; by similarity); CAD8B, Probable cinnamyl alcohol dehydrogenase 8B (Q6ERW9; physiological direction right-to-left; by similarity); CAD8A, Probable cinnamyl alcohol dehydrogenase 8A (Q6ERX1; physiological direction right-to-left; by similarity); CAD2, Cinnamyl alcohol dehydrogenase 2 (Q6ZHS4; physiological direction right-to-left; experimental; PMID:16443696); CAD6, Probable cinnamyl alcohol dehydrogenase 6 (Q7XWU3; physiological direction right-to-left; by similarity); CAD1, Probable cinnamyl alcohol dehydrogenase 1 (Q8H859; physiological direction right-to-left; by similarity)
- Zea mays (Maize): CAD, Probable cinnamyl alcohol dehydrogenase (O24562; physiological direction right-to-left; experimental; PMID:9675900)
- Aralia cordata (Udo) (Cordate spikenard): CAD1, Probable cinnamyl alcohol dehydrogenase 1 (P42495; physiological direction right-to-left; by similarity)
- Capsicum annuum (Capsicum pepper): CAD1, Cinnamyl alcohol dehydrogenase 1 (B5LAT8; physiological direction right-to-left; by similarity)
- Eucalyptus botryoides (Southern mahogany) (Eucalyptus saligna subsp. botryoides): CAD1, Probable cinnamyl alcohol dehydrogenase (P50746; physiological direction right-to-left; by similarity)
- Eucalyptus globulus (Tasmanian blue gum): CAD, Probable cinnamyl alcohol dehydrogenase (O64969; physiological direction right-to-left; by similarity)
- Eucalyptus gunnii (Cider gum): CAD2, Probable cinnamyl alcohol dehydrogenase 2 (P31655; physiological direction right-to-left; by similarity); CAD1, Probable cinnamyl alcohol dehydrogenase 1 (Q42726; physiological direction right-to-left; by similarity)
- Lolium perenne (Perennial ryegrass): Probable cinnamyl alcohol dehydrogenase (O22380; physiological direction right-to-left; by similarity)
- Medicago sativa (Alfalfa): CAD2, Probable cinnamyl alcohol dehydrogenase (P31656; physiological direction right-to-left; by similarity)
- Nicotiana tabacum (Common tobacco): CAD14, Probable cinnamyl alcohol dehydrogenase 1 (P30359; physiological direction right-to-left; by similarity); CAD19, Probable cinnamyl alcohol dehydrogenase 2 (P30360; physiological direction right-to-left; by similarity)
- Picea abies (Norway spruce) (Picea excelsa): CAD2, Probable cinnamyl alcohol dehydrogenase 2 (O82035; physiological direction right-to-left; by similarity); CAD7, Probable cinnamyl alcohol dehydrogenase 7/8 (Q08350; physiological direction right-to-left; by similarity)
- Pinus radiata (Monterey pine) (Pinus insignis): CAD, Probable cinnamyl alcohol dehydrogenase (Q40976; physiological direction right-to-left; by similarity)
- Pinus taeda (Loblolly pine): Probable cinnamyl alcohol dehydrogenase (P41637; physiological direction right-to-left; by similarity)
- Populus deltoides (Eastern poplar) (Eastern cottonwood): Probable cinnamyl alcohol dehydrogenase (P31657; physiological direction right-to-left; by similarity)
- Pseudotsuga menziesii (Douglas-fir) (Abies menziesii): Probable cinnamyl alcohol dehydrogenase 1 (P85913; physiological direction right-to-left; by similarity); Probable cinnamyl alcohol dehydrogenase 2 (P85916; physiological direction right-to-left; by similarity)
- Saccharum officinarum (Sugarcane): CAD, Probable cinnamyl alcohol dehydrogenase (O82056; physiological direction right-to-left; by similarity)

Literature: PMID:25217505, PMID:14745009
